MNXR154910: reaction in the MetaNetX namespace

Reaction: Apo-[acetyl-CoA:carbon-dioxide ligase (ADP-forming)] (MNXM1092507) + ATP (MNXM3) + H2O (WATER) = [Acetyl-CoA:carbon-dioxide ligase (ADP-forming)] (MNXM1092598) + diphosphate (MNXM11) + AMP (MNXM728294)
Not balanced or not checked.

The same reaction in each source database:
- BiGG BIRA: AMP C10H12N5O7P + H+ + Diphosphate + [Acetyl-CoA:carbon-dioxide ligase (ADP-forming)] = ATP C10H12N5O13P3 + H2O H2O + Apo-[acetyl-CoA:carbon-dioxide ligase (ADP-forming)]
